Organism: Homo sapiens
Source: PhosphoSitePlus regulatory sites

Modified sites with a known effect (2):
- Y534 phosphorylation: EGRRGEKyGYLSLPK | function: intracellular localization | note: mutantsand wild-type were localized throughout the cytoplasm, and partially associated with the plasma membrane | PMID 17952117
- Y536 phosphorylation: RRGEKYGyLSLPKPM | function: intracellular localization | note: mutantsand wild-type were localized throughout the cytoplasm, and partially associated with the plasma membrane | PMID 17952117

Protein: CTNNAL1 (catenin alpha like 1)
Protein type: Adaptor/scaffold
UniProt: Q9UBT7
